Possible mechanism for the inhibition of EGFR/Raf1/ERK and IGF1R/PI3K/Akt signalling pathways by GEFITINIB and miR-7 co-treatment
MicroRNA-7 enhances cytotoxicity induced by gefitinib in non-small cell lung cancer via inhibiting the EGFR and IGF1R signalling pathways. Jun-gang Zhao, et al. Contemp Oncol (Pozn). 2015;19(3):201-206. PMC4631286, F5

Possible mechanism for the inhibition of EGFR/Raf1/ERK and IGF1R/PI3K/Akt signalling pathways by GEFITINIB and miR-7 co-treatment. GEFITINIB blocks EGFR signalling pathway, resulting in an enhanced IGF1R pathway. miR-7 enhances GEFITINIB cytotoxicity by suppressing the expression of signalling molecules in both EGFT and IGF1R signalling pathways
